p53 signaling pathway and related significant changes observed in response to postprandial serum (orange: upregulated compared to fasting serum; green: downregulated compared to fasting serum)
Gene Expression, Oxidative Stress, and Senescence of Primary Coronary Endothelial Cells Exposed to Postprandial Serum of Healthy Adult and Elderly Volunteers after Oven-Cooked Meat Meals. Costarelli Laura, et al. Mediators Inflamm. 2017;2017:3868545. PMC5742900, F4

Automatic matches of the figure's words to Homo sapiens gene names (unchecked): CDK2, ATM, ATR, FAS, BID, BAS, MYC, PIGS, MDM2, PERP, RAI1, MTOR, PTEN, TSC2, IGFBP3, COP1, SIAH1
Automatic matches of the figure's words to Mus musculus gene names (unchecked): Cdk2, Atm, Atr, Fas, Bid, Bas, Myc, Pigs, Mdm2, Perp, Rai1, Mtor, Pten, Tsc2, Igfbp3, Cop1
